S-methylthiocitrulline
Rattus norvegicus, Comparative Toxicogenomics Database, MeSH C086717

S-methylthiocitrulline results in decreased activity of protein:
- Nos1 (PMID 12511180)

Interactions in context:
- S-methylthiocitrulline inhibits the reaction [EDN1 protein results in increased abundance of Nitric Oxide] (PMID 16380457)
- [S-methylthiocitrulline results in decreased activity of NOS1 protein] which affects the abundance of Sodium (PMID 12511180)
- S-methylthiocitrulline inhibits the reaction [Methamphetamine results in decreased activity of SLC18A2 protein] (PMID 17683483)
- S-methylthiocitrulline inhibits the reaction [Methamphetamine results in decreased expression of SLC18A2 protein] (PMID 17683483)
